maltose degradation

Source: MetaCyc pathway diagram

Identifier: MALTOSECAT-PWY

Processes:
1. β-D-glucose 6-phosphate <=> β-D-glucopyranose 1-phosphate
   catalysed by: Py04_1503; PgmB; YcjU; β-phosphoglucomutase; β-phosphoglucomutase (needs or is activated by glucose-1,6-bisphosphate, Mg2+, Co2+, Mn2+) (inhibited by Ca2+, fluoride, arsenate)
2. β-D-glucopyranose 1-phosphate + D-glucopyranose <=> maltose + phosphate
   catalysed by: maltose phosphorylase; MalP
